dibenzo-p-dioxin degradation (MetaCyc pathway; reactions matched in BKMS-react)

-  (EC 1.13.11): 2,2',3-Trihydroxydiphenylether + Oxygen <=> 2-Hydroxy-6-oxo-6-(2-hydroxyphenoxy)-hexa-2,4-dienoate
   note: 2,2',3-trihydroxybiphenyl dioxygenase; natural substrates
   ids: KEGG R05413; MetaCyc R604-RXN
-  (EC 1.14.12): H+ + dibenzo-p-dioxin + dioxygen + NADH = 4,4a-dihydroxy-dihydro-dibenzo-p-dioxin + NAD+
   note: natural substrates
   ids: MetaCyc R602-RXN
-  (EC 3.7.1): 2-Hydroxy-6-oxo-6-(2-hydroxyphenoxy)-hexa-2,4-dienoate + H2O <=> 2-Hydroxymuconate + Catechol
   note: 2-hydroxy-6-oxo-6-(2-hydroxyphenoxy)-hexa-2,4-dienoate benzoylhydrolase; natural substrates
   ids: KEGG R05361; MetaCyc R605-RXN
- no enzyme assigned: 4,4a-dihydroxy-dihydro-dibenzo-p-dioxin = 2,2,3-trihydroxydiphenyl-ether
   note: natural substrates
   ids: MetaCyc R603-RXN
Gene names in square brackets are Swiss-Prot proteins with that EC number.